Heme O biosynthesis in Bacillus mycoides (strain KBAB4) (Bacillus weihenstephanensis)

Class: Porphyrin-containing compound metabolism

Sub-pathway: heme O from protoheme
Step 1 of 1: Protoheme IX farnesyltransferase, gene ctaB (BcerKBAB4_3771), UniProt A9VUA6, EC 2.5.1.141
  heme b + (2E,6E)-farnesyl diphosphate + H2O = Fe(II)-heme o + diphosphate [RHEA:28070]
  Location: Cell membrane; Multi-pass membrane protein
  Evidence for the pathway: by sequence model
